EC 3.6.1.25: triphosphatase (BRENDA)
Reaction: Triphosphate + H2O = diphosphate + phosphate
Class: Hydrolases > Acting on acid anhydrides > In phosphorus-containing anhydrides
Synonyms: inorganic triphosphatase, tripolyphosphatase, TTM, triphosphate tunnel metalloenzyme
BRENDA pathways: non-pathway related

Kulaev, I.S.; Konoshenko, G.I.; Umnov, A.M. Localization of polyphosphatases hydrolyzing polyphosphates to orthophosphate in subcellular structures of Neurospora crassa (1972), Biochemistry (Moscow), 37, 190-194.
Organisms: Neurospora crassa
Protein: mold fungus
Natural substrates and products: triphosphate + H2O -> diphosphate + phosphate (involved in phosphorous and energy exchange of mitochondria)
Substrates and products: triphosphate + H2O -> diphosphate + phosphate
Localisation: mitochondrion

Kulalev, A.M.; Egorov, S.N.; Mansurova, S.E.; Kulaev, I.S. A comparative characterization of the polyphosphatases of Neurospora crassa and some other organisms (1974), Biochemistry (Moscow), 39, 309-312.
Organisms: Neurospora crassa
Protein: mold fungus
Natural substrates and products: triphosphate + H2O -> diphosphate + phosphate
Localisation: mitochondrion
Names used: tripolyphosphatase

Trilisenko, L.V.; Novotna, J.; Erban, V.; Behal, V.; Hostalek, Z.; Kulaev, I.S. Subcellular localization of enzymes in Streptomyces aureofaciens and its alteration by benzyl thiocyanate (1987), Folia Microbiol. (Praha), 32, 402-410.
Organisms: Kitasatospora aureofaciens
Natural substrates and products: triphosphate + H2O -> diphosphate + phosphate
Inhibitors (-): Na+
Localisation: periplasm

Yu, L.; Martins, A.; Deng, L.; Shuman, S. Structure-function analysis of the triphosphatase component of vaccina virus mRNA capping enzyme (1997), J. Virol., 71, 9837-9843.
Organisms: Vaccinia virus
Natural substrates and products: triphosphate + H2O -> diphosphate + phosphate (involved in transcription termination)
Substrates and products: triphosphate + H2O -> diphosphate + phosphate
Molecular weight: 60000 Da (calculation from mRNA-sequence, subunit of D1 capping enzyme)

Perez Mato, I.; Sanchez del Pino, M.M.; Chamberlin, M.E.; Mudd, S.H.; Mato, J.M.; Corrales, F.J. Biochemical basis for the dominant inheritance of hypermethioninemia associated with the R264H mutation of the MAT1A gene. A monomeric methionine adenosyltransferase with tripolyphosphatase activity (2001), J. Biol. Chem., 276, 13803-13809.
Organisms: Rattus norvegicus
Substrates and products: triphosphate + H2O -> diphosphate + phosphate
KM: no change in activity after nitrosylation of the enzyme with 250 microM nitrosylated glutathione; 0.02 mM for tripolyphosphate (wildtype, 2 mM substrate); 0.078 mM for tripolyphosphate (R265H mutant, 2 mM substrate in the presence of 5 mM ATP); 0.083 mM for tripolyphosphate (R265H mutant, 2 mM substrate); 0.122 mM for tripolyphosphate (R265S mutant, 2 mM substrate); 0.143 mM for tripolyphosphate (R265H mutant, 2 mM substrate in the presence of 5 mM diphosphate)
Specific activity: tripolyphosphate activity of R265H mutant is specific for tripolyphosphate and depends on magnesium ions, potassium is not required; 0.001 µmol/min/mg (R265S mutant, 2 mM methionine and 2 mM ATP as substrate); 0.0012 µmol/min/mg (tripolyphosphatase activity of R265H mutant, 2 mM ATP as substrate); 0.0019 µmol/min/mg (tripolyphosphatase activity of R265H mutant, 2 mM pyrophosphate as substrate); 0.002 µmol/min/mg (R265H mutant, 2 mM methionine and 2 mM ATP as substrate); 0.004 µmol/min/mg (tripolyphosphatase activity of R265H mutant, 2 mM metatripolyphosphate as substrate); 0.029 µmol/min/mg (tripolyphosphatase activity of R265S mutant, 2 mM tripolyphosphate as substrate); 0.067 µmol/min/mg (tripolyphosphatase activity of R265H mutant, 2 mM tripolyphosphate as substrate in the presence of 5 mM pyrophosphate); 0.128 µmol/min/mg (tripolyphosphatase activity of R265H mutant, 2 mM tripolyphosphate as substrate); 0.129 µmol/min/mg (tripolyphosphatase activity of R265H mutant, 2 mM tripolyphosphate as substrate in the presence of 5 mM ATP); 0.156 µmol/min/mg (tripolyphosphatase activity of wildtype, 2 mM tripolyphosphate as substrate); 0.588 µmol/min/mg (wildtype, 2 mM methionine and 2 mM ATP as substrate)
Source tissue: liver
Variants: R265H (no AdoMet synthetase activity, normal tripolyphosphatase activity); R265S (no AdoMet synthetase activity, reduced tripolyphosphatase activity)
Subunits: heterodimer (containing one R265H mutant subunit and one wildtype subunit, impaired AdoMet synthetase activity); monomer (R265H mutant)
Molecular weight: 41600 Da (R265H mutant, gel filtration, column equilibrated with 2 mM tripolyphosphate); 90000 Da (heterodimer of R265H mutant and wildtype enzyme, size exclusion chromatography)
Cloning: His-tagged R265H mutant, expressed in E. coli BL21
Purification: His-tagged R265H mutant purified with Ni2+ Sepharose column chromatography and wildtype enzyme purified from liver

Delvaux, D.; Murty, M.R.; Gabelica, V.; Lakaye, B.; Lunin, V.V.; Skarina, T.; Onopriyenko, O.; Kohn, G.; Wins, P.; De Pauw, E.; Bettendorff, L. A specific inorganic triphosphatase from Nitrosomonas europaea: structure and catalytic mechanism (2011), J. Biol. Chem., 286, 34023-34035.
Organisms: Nitrosomonas europaea
Substrates and products: ATP + H2O -> ? (low affinity); the enzyme has low affinity for CTP, ATP or thiamine triphosphate. Nucleoside triphosphatase activity is negligible in the presence of 5 mM Mg2+, but a small activity is observed in the presence of 1 mM Mn2+, in particular with GTP. Guanosine 5-tetraphosphate and long chain polyphosphate (containing about 65 phosphate residues) are not hydrolyzed. The enzyme has no adenylyl cyclase activity; tripolyphosphate + H2O -> diphosphate + phosphate (very good substrate with Mg2+ as activator. The enzyme has a strong preference for linear tripolyphosphate compared with cyclic trimetaphosphate and to the linear tetraphosphate)
Metals and ions: Co2+ (Co2+ is a better activator than Mn2+, although the maximum activity is less than 10% that measured in the presence of 5 mM Mg2+); Mg2+ (the enzyme hydrolyzes tripolyphosphate with high catalytic efficiency in the presence of 5 mM Mg2+); Mn2+ (very poor substituent for Mg2+ in the pH range 7.0-10, but there is a significant Mn2+-dependent activity at pH 10.0-10.5. Half-maximum activation is obtained at 0.4 mM)
Inhibitors (-): Cd2+; Cu2+; Zn2+ (complete inhibition at 0.005 mM)
IC50: 0.0015 mM for Zn2+ (His-tagged wild type enzyme, at pH 9.7 and 37°C, in the presence of 5 mM Mg2+); 0.01 mM for Cd2+ (His-tagged wild type enzyme, at pH 9.7 and 37°C, in the presence of 5 mM Mg2+); 0.02 mM for Cu2+ (His-tagged wild type enzyme, at pH 9.7 and 37°C, in the presence of 5 mM Mg2+)
KM: 0.021 mM for tripolyphosphate (His-tagged wild type enzyme, at pH 9.7 and 37°C, in the presence of 5 mM Mg2+); 0.04 mM for tripolyphosphate (His-tagged wild type enzyme, at pH 9.7 and 50°C, in the presence of 5 mM Mg2+); 0.058 mM for tripolyphosphate (His-tagged wild type enzyme, at pH 7.1 and 37°C, in the presence of 5 mM Mg2+); 0.1 mM for tripolyphosphate (untagged wild type enzyme, at pH 9.7 and 50°C, in the presence of 5 mM Mg2+); 0.191 mM for tripolyphosphate (His-tagged mutant enzyme K52R, at pH 9.7 and 37°C, in the presence of 5 mM Mg2+); 0.39 mM for tripolyphosphate (His-tagged mutant enzyme K8A, at pH 9.7 and 50°C, in the presence of 5 mM Mg2+); 0.72 mM for tripolyphosphate (His-tagged mutant enzyme K85A, at pH 9.7 and 50°C, in the presence of 5 mM Mg2+); 0.8 mM for ATP (His-tagged wild type enzyme, at pH 8.1 and 50°C, in the presence of 10 mM Mn2+); 1.2 mM for ATP (His-tagged mutant enzyme K8A, at pH 10.1 and 50°C, in the presence of 10 mM Mn2+); 2.6 mM for tripolyphosphate (His-tagged mutant enzyme K85A, at pH 9.7 and 37°C, in the presence of 5 mM Mg2+); 74 mM for tripolyphosphate (His-tagged mutant enzyme K8A, at pH 9.7 and 37°C, in the presence of 5 mM Mg2+)
kcat: 0.28 s-1 for tripolyphosphate (His-tagged mutant enzyme K8A, at pH 9.7 and 37°C, in the presence of 5 mM Mg2+); 0.36 s-1 for ATP (His-tagged wild type enzyme, at pH 8.1 and 50°C, in the presence of 10 mM Mn2+); 0.98 s-1 for tripolyphosphate (His-tagged mutant enzyme K52R, at pH 9.7 and 37°C, in the presence of 5 mM Mg2+); 3.96 s-1 for ATP (His-tagged mutant enzyme K8A, at pH 10.1 and 50°C, in the presence of 10 mM Mn2+); 10 s-1 for tripolyphosphate (His-tagged mutant enzyme K85A, at pH 9.7 and 37°C, in the presence of 5 mM Mg2+); 21 s-1 for tripolyphosphate (His-tagged mutant enzyme K85A, at pH 9.7 and 50°C, in the presence of 5 mM Mg2+); 60 s-1 for tripolyphosphate (His-tagged wild type enzyme, at pH 7.1 and 37°C, in the presence of 5 mM Mg2+); 76 s-1 for tripolyphosphate (His-tagged wild type enzyme, at pH 9.7 and 37°C, in the presence of 5 mM Mg2+); 288 s-1 for tripolyphosphate (His-tagged wild type enzyme, at pH 9.7 and 50°C, in the presence of 5 mM Mg2+); 887 s-1 for tripolyphosphate (His-tagged mutant enzyme K8A, at pH 9.7 and 50°C, in the presence of 5 mM Mg2+); 7900 s-1 for tripolyphosphate (untagged wild type enzyme, at pH 9.7 and 50°C, in the presence of 5 mM Mg2+)
kcat/KM: 0.45 mM-1 s-1 for ATP (His-tagged wild type enzyme, at pH 8.1 and 50°C, in the presence of 10 mM Mn2+); 3.3 mM-1 s-1 for ATP (His-tagged mutant enzyme K8A, at pH 10.1 and 50°C, in the presence of 10 mM Mn2+); 4 mM-1 s-1 for tripolyphosphate (His-tagged mutant enzyme K85A, at pH 9.7 and 37°C, in the presence of 5 mM Mg2+); 5.1 mM-1 s-1 for tripolyphosphate (His-tagged mutant enzyme K52R, at pH 9.7 and 37°C, in the presence of 5 mM Mg2+); 29 mM-1 s-1 for tripolyphosphate (His-tagged mutant enzyme K85A, at pH 9.7 and 50°C, in the presence of 5 mM Mg2+); 190 mM-1 s-1 for tripolyphosphate (His-tagged mutant enzyme K8A, at pH 9.7 and 37°C, in the presence of 5 mM Mg2+); 2300 mM-1 s-1 for tripolyphosphate (His-tagged mutant enzyme K8A, at pH 9.7 and 50°C, in the presence of 5 mM Mg2+); 3300 mM-1 s-1 for tripolyphosphate (His-tagged wild type enzyme, at pH 7.1 and 37°C, in the presence of 5 mM Mg2+); 3600 mM-1 s-1 for tripolyphosphate (His-tagged wild type enzyme, at pH 9.7 and 37°C, in the presence of 5 mM Mg2+); 7200 mM-1 s-1 for tripolyphosphate (His-tagged wild type enzyme, at pH 9.7 and 50°C, in the presence of 5 mM Mg2+); 79000 mM-1 s-1 for tripolyphosphate (untagged wild type enzyme, at pH 9.7 and 50°C, in the presence of 5 mM Mg2+)
Variants: K52R (the His-tagged mutant loses 90-99% of its activity (catalytic efficiency is at least 1000times lower) compared to the wild type enzyme. Mn2+ does not induce a significant activation of this mutant); K85A (the His-tagged mutant is about 10times less active than the wild type enzyme, but the optimal conditions for activity are essentially the same. The mutant is more strongly activated by Mn2+ than by Mg2+, and the inhibitory effects of Ca2+ and Zn2+ are less pronounced); K8A (the His-tagged mutant remains highly active with tripolyphosphate as substrate and Mg2+ as activator, with a catalytic efficiency close to that of the recombinant wild type enzyme)
Subunits: homodimer (2 * 19000, SDS-PAGE)
Molecular weight: 19000 Da (2 * 19000, SDS-PAGE)
pH optimum: 9.7 (around pH 9.7)
Temperature optimum: 50-55 °C
Crystal structure: hanging drop vapor diffusion method, selenomethionine-substituted protein, using 3.5 M sodium formate as a precipitation agent and 0.1 M Bis-Tris propane buffer, pH 7.0, at 20°C
Cloning: expressed in Escherichia coli BL21(DE3) cells
Purification: His-Trap column chromatography, gel filtration
Names used: inorganic triphosphatase; triphosphate tunnel metalloenzyme; TTM

Swiezawska, B.; Duszyn, M.; Kwiatkowski, M.; Jaworski, K.; Pawelek, A.; Szmidt-Jaworska, A. Brachypodium distachyon triphosphate tunnel metalloenzyme 3 is both a triphosphatase and an adenylyl cyclase upregulated by mechanical wounding (2020), FEBS Lett., 594, 1101-1111.
Organisms: Brachypodium distachyon
Protein: LOC100822655 (I1I2P2)
Substrates and products: ATP + H2O -> ADP + phosphate; TTM3 is a protein with high triphosphatase activity (binding both tripolyphosphate and ATP) and low adenylyl cyclase activity; triphosphate + H2O -> diphosphate + phosphate
Specific activity: 0.000006 µmol/min/mg (substrate ATP, formation of cAMP, presence of Mn2+, Mg2+, 30°C, pH 7.5); 0.007 µmol/min/mg (substrate ATP, release of ADP and phosphate, presence of Mn2+, Mg2+, 30°C, pH 7.5); 0.0115 µmol/min/mg (substrate triphosphate, presence of Mn2+, Mg2+, 30°C, pH 7.5)
Function: protein belongs to the CYTH-like phosphatase superfamily. The CYTH domain in BdTTM3 includes the characteristic EXEXK signature
Expression: up-regulated (expression is induced by mechanical wounding)
Source tissue: leaf
Subunits: x * 23040, calculated from sequence, x * 55000, SDS-PAGE of recombinant GST-fusion protein
pI: 5.4 (calculated from sequence)
Cloning: expression in Escherichia coli
Names used: 100822655; TTM3

Vogt, M.S.; Ngouoko Nguepbeu, R.R.; Mohr, M.K.F.; Albers, S.V.; Essen, L.O.; Banerjee, A. The archaeal triphosphate tunnel metalloenzyme SaTTM defines structural determinants for the diverse activities in the CYTH protein family (2021), J. Biol. Chem., 297, 100820.
Organisms: Sulfolobus acidocaldarius, Sulfolobus acidocaldarius DSM 639
Protein: Saci_0718 (Q4JAT2) [Sulfolobus acidocaldarius, Sulfolobus acidocaldarius DSM 639]
Substrates and products: ATP + H2O -> ADP + phosphate [Sulfolobus acidocaldarius, Sulfolobus acidocaldarius DSM 639]; TTM dooes not produce any cyclic nucleotides. With substrate triphosphate, TTM is 19fold more reactive than with NTPs [Sulfolobus acidocaldarius, Sulfolobus acidocaldarius DSM 639]; tetraphosphate + 2 H2O -> diphosphate + 2 phosphate [Sulfolobus acidocaldarius, Sulfolobus acidocaldarius DSM 639]; triphosphate + H2O -> diphosphate + phosphate [Sulfolobus acidocaldarius, Sulfolobus acidocaldarius DSM 639]
Metals and ions: Mg2+ (preferred divalent cation) [Sulfolobus acidocaldarius]; Mn2+ (can partly substitue for Mg2+) [Sulfolobus acidocaldarius]; Ni2+ (can partly substitue for Mg2+) [Sulfolobus acidocaldarius]; Zn2+ (can partly substitue for Mg2+) [Sulfolobus acidocaldarius]
Inhibitors (-): Ca2+ [Sulfolobus acidocaldarius]; diphosphate (product inhibition) [Sulfolobus acidocaldarius]; EDTA [Sulfolobus acidocaldarius]; enzyme shows feedback inhibition due to tunnel closure in the product state [Sulfolobus acidocaldarius]
KM: 0.041 mM for Triphosphate (pH 8.6, 75°C) [Sulfolobus acidocaldarius]
kcat: 5934 s-1 for Triphosphate (pH 8.6, 75°C) [Sulfolobus acidocaldarius]
kcat/KM: 145000 mM-1 s-1 for Triphosphate (pH 8.6, 75°C) [Sulfolobus acidocaldarius]
Function: enzyme shows a two-metal-ion reaction mechanism and feedback inhibition due to tunnel closure in the product state [Sulfolobus acidocaldarius]
pH optimum: 8.6 [Sulfolobus acidocaldarius]
Temperature optimum: 75 °C [Sulfolobus acidocaldarius]
Cloning: expression in Escherichia coli [Sulfolobus acidocaldarius]
Purification: recombinant protein, purified to homogeneity using an initial heat denaturation step followed by IMAC and subsequent size exclusion chromatography [Sulfolobus acidocaldarius]
Names used: Saci_0718 [Sulfolobus acidocaldarius]; TTM [Sulfolobus acidocaldarius]